EC 1.14.13.176: tryprostatin B 6-hydroxylase (BRENDA)
Class: Oxidoreductases > Acting on paired donors, with incorporation or reduction of molecular oxygen > With NADH or NADPH as one donor, and incorporation of one atom of oxygen into the other donor
transferred to EC 1.14.14.118